EC 2.5.1.128: N(4)-bis(aminopropyl)spermidine synthase

Reaction catalysed:
- 2 S-adenosyl 3-(methylsulfanyl)propylamine + spermidine = N(4)-bis(aminopropyl)spermidine + 2 S-methyl-5'-thioadenosine + 2 H(+)
Comments:
- The enzyme, characterized from the thermophilic archaeon Thermococcus kodakarensis, synthesizes the branched-chain polyamine N(4)-bis(aminopropyl)spermidine, which is required for cell growth at high-temperature.
- When spermine is used as substrate, the enzyme forms N(4)-aminopropylspermine.
Class: Transferases (EC 2.-.-.-) > Transferring alkyl or aryl groups, other than methyl groups (EC 2.5.-.-) > Transferring alkyl or aryl groups, other than methyl groups (EC 2.5.1.-)
Rhea reactions: 2 S-adenosyl 3-(methylsulfanyl)propylamine + spermidine = N(4)-bis(aminopropyl)spermidine + 2 S-methyl-5'-thioadenosine + 2 H(+) (RHEA:44132)
Pathways recorded on its proteins:
- Amine and polyamine biosynthesis (3)

Swiss-Prot proteins (3 in 3 organisms):
- Methanocaldococcus jannaschii (strain ATCC 43067 / DSM 2661 / JAL-1 / JCM 10045 / NBRC 100440) (Methanococcus jannaschii): bpsA (Q58669)
- Thermococcus kodakarensis (strain ATCC BAA-918 / JCM 12380 / KOD1) (Pyrococcus kodakaraensis (strain KOD1)): bpsA (Q5JIZ3)
- Thermus thermophilus: bpsA (P25125)
